Organism: Escherichia coli K-12 MG1655
Source: RegulonDB 14.5
Location: 4449962-4454578, forward strand
Promoter sequences: the transcription start is the capital letter

Genes in order:
1. ytfQ (b4227): galactofuranose ABC transporter periplasmic binding protein
2. ytfR (b4485): galactofuranose ABC transporter putative ATP binding subunit
3. ytfT (b4230): galactofuranose ABC transporter putative membrane subunit YtfT
4. yjfF (b4231): galactofuranose ABC transporter putative membrane subunit YjtF

Transcription units:
- ytfQ, ytfR, ytfT, yjfF; repressed by AraC. Weak evidence, PMID 21398637, 24272778.

Operon: ytfQRT-yjfF
